Pathway figure: Exosome-mediated platinum drug resistance in breast cancer
Paper: Exosome-Mediated Cellular Communication in the Tumor Microenvironment Imparts Drug Resistance in Breast Cancer. RamaRao Malla, et al. Cancers (Basel). 2025 Apr;17(7). PMC11987792, F5
Automatic matches of the figure's words to Homo sapiens gene names (unchecked): PGP, NLRP3, PTEN, BRCC3, PIMREG, BRSK2, MIR3960

Caption: Exosome-mediated platinum drug resistance in breast cancer. Oxaplatin, carboplatin, cisplatin, lobaplatin, and nedaplatin are different platinum drugs used to treat different cancers. Tumor cell exosomes upregulate p-glycoprotein, which pumps the drug out of the cell; miR-423-5p alters the TME; exosomes released by Snail-induced EMT inhibit the activity of PTEN and BRCC3, thus downregulating the activity of NLRP3; the exosomes derived from SOD1 fibroblasts release miR-3960; this miRNA targets the BRSK2-induced phosphorylation of PIMREG by S16, thus inhibiting or decreasing the activity of the NF-Kβ signaling pathway—all these mechanisms by exosomes lead to cisplatin resistance. Note: Red bar denotes inhibition, downward red arrow denotes down-regulation, upward green arrow denotes upregulation
